Curated chemical-gene interactions, Comparative Toxicogenomics Database (part 1 of 2)
Organism: Gallus gallus

The compound results in increased expression of mRNA:
- DIO1, DIO2, DIO3, GPX2, GPX3, GPX4, LITAF, MSRB1, NFKB1, NOS2, PRXL2A, SELENOF, SELENOH, SELENOK, SELENOM, SELENOO, SELENOP1, SELENOS, SEPHS2, TXNRD1, TXNRD2, TXNRD3 (PMID 28213321)

The compound deficiency results in increased expression of mRNA:
- CASP1, IL18, IL1B, IL6, JAK2, LITAF, PYCARD, STAT3 (PMID 38626692)

The compound deficiency results in increased expression of protein:
- CASP1, GSDMD, IL18, IL1B, NLRP3, PYCARD (PMID 38626692)

The compound deficiency results in decreased expression of mRNA:
- MYOD1, MYOG (PMID 38626692)

The compound deficiency results in decreased expression of protein:
- MYOD1, MYOG (PMID 38626692)

Interactions in context:
- the compound inhibits the reaction [T-2 Toxin results in decreased expression of AKT1 mRNA] (PMID 37951346)
- the compound inhibits the reaction [T-2 Toxin results in decreased expression of and results in decreased phosphorylation of AKT1 protein] (PMID 37951346)
- the compound inhibits the reaction [T-2 Toxin results in increased expression of ASCL4 mRNA] (PMID 37951346)
- the compound inhibits the reaction [[Cadmium Chloride results in increased abundance of Cadmium] which results in increased expression of ATF6B mRNA] (PMID 37831247)
- the compound inhibits the reaction [[Cadmium Chloride results in increased abundance of Cadmium] which results in increased expression of ATF6B protein] (PMID 37831247)
- 3-methyladenine inhibits the reaction [[bisphenol A co-treated with the compound deficiency] results in increased expression of ATG5 protein] (PMID 37683847)
- [bisphenol A co-treated with the compound deficiency] results in increased expression of ATG5 protein (PMID 37683847)
- MitoTEMPO inhibits the reaction [[bisphenol A co-treated with the compound deficiency] results in increased expression of ATG5 protein] (PMID 37683847)
- Sirolimus promotes the reaction [[bisphenol A co-treated with the compound deficiency] results in increased expression of ATG5 protein] (PMID 37683847)
- [bisphenol A co-treated with the compound deficiency] results in decreased expression of ATP5F1A protein (PMID 37683847)
- 3-methyladenine promotes the reaction [[bisphenol A co-treated with the compound deficiency] results in increased expression of BAX mRNA] (PMID 37683847)
- 3-methyladenine promotes the reaction [[bisphenol A co-treated with the compound deficiency] results in increased expression of BAX protein] (PMID 37683847)
- [bisphenol A co-treated with the compound deficiency] results in increased expression of BAX mRNA (PMID 37683847)
- [bisphenol A co-treated with the compound deficiency] results in increased expression of BAX protein (PMID 37683847)
- MitoTEMPO inhibits the reaction [[bisphenol A co-treated with the compound deficiency] results in increased expression of BAX mRNA] (PMID 37683847)
- MitoTEMPO inhibits the reaction [[bisphenol A co-treated with the compound deficiency] results in increased expression of BAX protein] (PMID 37683847)
- Sirolimus inhibits the reaction [[bisphenol A co-treated with the compound deficiency] results in increased expression of BAX mRNA] (PMID 37683847)
- Sirolimus inhibits the reaction [[bisphenol A co-treated with the compound deficiency] results in increased expression of BAX protein] (PMID 37683847)
- [the compound results in increased abundance of Selenium] inhibits the reaction [[Cadmium Chloride results in increased abundance of Cadmium] which results in increased expression of BAX mRNA] (PMID 36435000)
- [the compound results in increased abundance of Selenium] which results in decreased expression of BAX mRNA (PMID 36435000)
- 3-methyladenine promotes the reaction [[bisphenol A co-treated with the compound deficiency] results in decreased expression of BCL2 protein] (PMID 37683847)
- [bisphenol A co-treated with the compound deficiency] results in decreased expression of BCL2 mRNA (PMID 37683847)
- [bisphenol A co-treated with the compound deficiency] results in decreased expression of BCL2 protein (PMID 37683847)
- MitoTEMPO inhibits the reaction [[bisphenol A co-treated with the compound deficiency] results in decreased expression of BCL2 mRNA] (PMID 37683847)
- MitoTEMPO inhibits the reaction [[bisphenol A co-treated with the compound deficiency] results in decreased expression of BCL2 protein] (PMID 37683847)
- Sirolimus inhibits the reaction [[bisphenol A co-treated with the compound deficiency] results in decreased expression of BCL2 mRNA] (PMID 37683847)
- Sirolimus inhibits the reaction [[bisphenol A co-treated with the compound deficiency] results in decreased expression of BCL2 protein] (PMID 37683847)
- the compound inhibits the reaction [Aflatoxin B1 results in decreased expression of BCL2 mRNA] (PMID 25261862)
- [the compound results in increased abundance of Selenium] inhibits the reaction [[Cadmium Chloride results in increased abundance of Cadmium] which results in decreased expression of BCL2 mRNA] (PMID 36435000)
- [the compound results in increased abundance of Selenium] which results in increased expression of BCL2 mRNA (PMID 36435000)
- the compound deficiency promotes the reaction [bisphenol A results in increased expression of CASP1 mRNA] (PMID 38626692)
- the compound deficiency promotes the reaction [bisphenol A results in increased expression of CASP1 protein] (PMID 38626692)
- 3-methyladenine promotes the reaction [[bisphenol A co-treated with the compound deficiency] results in increased expression of CASP3 mRNA] (PMID 37683847)
- 3-methyladenine promotes the reaction [[bisphenol A co-treated with the compound deficiency] results in increased expression of CASP3 protein] (PMID 37683847)
- [bisphenol A co-treated with the compound deficiency] results in increased expression of CASP3 mRNA (PMID 37683847)
- [bisphenol A co-treated with the compound deficiency] results in increased expression of CASP3 protein (PMID 37683847)
- MitoTEMPO inhibits the reaction [[bisphenol A co-treated with the compound deficiency] results in increased expression of CASP3 mRNA] (PMID 37683847)
- MitoTEMPO inhibits the reaction [[bisphenol A co-treated with the compound deficiency] results in increased expression of CASP3 protein] (PMID 37683847)
- Sirolimus inhibits the reaction [[bisphenol A co-treated with the compound deficiency] results in increased expression of CASP3 mRNA] (PMID 37683847)
- Sirolimus inhibits the reaction [[bisphenol A co-treated with the compound deficiency] results in increased expression of CASP3 protein] (PMID 37683847)
- the compound inhibits the reaction [Aflatoxin B1 results in increased expression of CASP3 mRNA] (PMID 25261862)
- the compound inhibits the reaction [[Cadmium Chloride results in increased abundance of Cadmium] which results in decreased expression of CASP8 mRNA] (PMID 37831247)
- the compound inhibits the reaction [[Cadmium Chloride results in increased abundance of Cadmium] which results in decreased expression of CASP8 protein] (PMID 37831247)
- 3-methyladenine promotes the reaction [[bisphenol A co-treated with the compound deficiency] results in increased expression of CASP9 mRNA] (PMID 37683847)
- 3-methyladenine promotes the reaction [[bisphenol A co-treated with the compound deficiency] results in increased expression of CASP9 protein] (PMID 37683847)
- [bisphenol A co-treated with the compound deficiency] results in increased expression of CASP9 mRNA (PMID 37683847)
- [bisphenol A co-treated with the compound deficiency] results in increased expression of CASP9 protein (PMID 37683847)
- MitoTEMPO inhibits the reaction [[bisphenol A co-treated with the compound deficiency] results in increased expression of CASP9 mRNA] (PMID 37683847)
- MitoTEMPO inhibits the reaction [[bisphenol A co-treated with the compound deficiency] results in increased expression of CASP9 protein] (PMID 37683847)
- Sirolimus inhibits the reaction [[bisphenol A co-treated with the compound deficiency] results in increased expression of CASP9 mRNA] (PMID 37683847)
- Sirolimus inhibits the reaction [[bisphenol A co-treated with the compound deficiency] results in increased expression of CASP9 protein] (PMID 37683847)
- [the compound results in increased abundance of Selenium] inhibits the reaction [[Cadmium Chloride results in increased abundance of Cadmium] which results in increased expression of CASP9 mRNA] (PMID 36435000)
- the compound inhibits the reaction [[Cadmium Chloride results in increased abundance of Cadmium] which results in decreased activity of CAT protein] (PMID 37831247)
- [bisphenol A co-treated with the compound deficiency] results in decreased expression of COX1 protein (PMID 37683847)
- 3-methyladenine promotes the reaction [[bisphenol A co-treated with the compound deficiency] results in increased expression of CYCS mRNA] (PMID 37683847)
- 3-methyladenine promotes the reaction [[bisphenol A co-treated with the compound deficiency] results in increased expression of CYCS protein] (PMID 37683847)
- [bisphenol A co-treated with the compound deficiency] results in increased expression of CYCS mRNA (PMID 37683847)
- [bisphenol A co-treated with the compound deficiency] results in increased expression of CYCS protein (PMID 37683847)
- MitoTEMPO inhibits the reaction [[bisphenol A co-treated with the compound deficiency] results in increased expression of CYCS mRNA] (PMID 37683847)
- MitoTEMPO inhibits the reaction [[bisphenol A co-treated with the compound deficiency] results in increased expression of CYCS protein] (PMID 37683847)
- Sirolimus inhibits the reaction [[bisphenol A co-treated with the compound deficiency] results in increased expression of CYCS mRNA] (PMID 37683847)
- Sirolimus inhibits the reaction [[bisphenol A co-treated with the compound deficiency] results in increased expression of CYCS protein] (PMID 37683847)
- [the compound results in increased abundance of Selenium] inhibits the reaction [[Cadmium Chloride results in increased abundance of Cadmium] which results in increased expression of CYCS mRNA] (PMID 36435000)
- [the compound results in increased abundance of Selenium] which results in decreased expression of CYCS mRNA (PMID 36435000)
- the compound inhibits the reaction [[Cadmium Chloride results in increased abundance of Cadmium] which results in increased expression of DDIT3 mRNA] (PMID 37831247)
- the compound inhibits the reaction [[Cadmium Chloride results in increased abundance of Cadmium] which results in increased expression of DDIT3 protein] (PMID 37831247)
- [the compound co-treated with lead acetate] results in increased expression of DIO1 mRNA (PMID 28213321)
- the compound promotes the reaction [T-2 Toxin results in increased expression of DIO1 mRNA] (PMID 37951346)
- [the compound co-treated with lead acetate] results in increased expression of DIO2 mRNA (PMID 28213321)
- the compound promotes the reaction [T-2 Toxin results in increased expression of DIO2 mRNA] (PMID 37951346)
- [the compound co-treated with lead acetate] results in increased expression of DIO3 mRNA (PMID 28213321)
- the compound inhibits the reaction [T-2 Toxin results in decreased expression of DIO3 mRNA] (PMID 37951346)
- [bisphenol A co-treated with the compound deficiency] results in increased expression of DRP1 mRNA (PMID 37683847)
- [bisphenol A co-treated with the compound deficiency] results in increased expression of DRP1 protein (PMID 37683847)
- MitoTEMPO inhibits the reaction [[bisphenol A co-treated with the compound deficiency] results in increased expression of DRP1 protein] (PMID 37683847)
- the compound inhibits the reaction [[Cadmium Chloride results in increased abundance of Cadmium] which results in increased expression of EIF2AK3 mRNA] (PMID 37831247)
- the compound inhibits the reaction [[Cadmium Chloride results in increased abundance of Cadmium] which results in increased expression of EIF2AK3 protein] (PMID 37831247)
- the compound inhibits the reaction [[Cadmium Chloride results in increased abundance of Cadmium] which results in increased expression of ERN1 mRNA] (PMID 37831247)
- the compound inhibits the reaction [[Cadmium Chloride results in increased abundance of Cadmium] which results in increased expression of ERN1 protein] (PMID 37831247)
- [bisphenol A co-treated with the compound deficiency] results in increased expression of FIS1 mRNA (PMID 37683847)
- [bisphenol A co-treated with the compound deficiency] results in increased expression of FIS1 protein (PMID 37683847)
- MitoTEMPO inhibits the reaction [[bisphenol A co-treated with the compound deficiency] results in increased expression of FIS1 protein] (PMID 37683847)
- the compound inhibits the reaction [T-2 Toxin results in decreased expression of FTH1 mRNA] (PMID 37951346)
- the compound inhibits the reaction [T-2 Toxin results in decreased expression of FTH1 protein] (PMID 37951346)
- the compound inhibits the reaction [T-2 Toxin results in decreased expression of FTL mRNA] (PMID 37951346)
- the compound inhibits the reaction [[Cadmium Chloride results in increased abundance of Cadmium] which results in increased expression of GPR78 mRNA] (PMID 37831247)
- the compound inhibits the reaction [T-2 Toxin results in decreased expression of GPX1 protein] (PMID 37951346)
- [the compound co-treated with lead acetate] results in increased expression of GPX2 mRNA (PMID 28213321)
- the compound promotes the reaction [T-2 Toxin results in increased expression of GPX2 mRNA] (PMID 37951346)
- the compound inhibits the reaction [T-2 Toxin results in decreased expression of GPX3 mRNA] (PMID 37951346)
- [the compound co-treated with lead acetate] results in increased expression of GPX4 mRNA (PMID 28213321)
- the compound inhibits the reaction [T-2 Toxin results in decreased expression of GPX4 mRNA] (PMID 37951346)
- the compound inhibits the reaction [T-2 Toxin results in decreased expression of GPX4 protein] (PMID 37951346)
- the compound inhibits the reaction [[Cadmium Chloride results in increased abundance of Cadmium] which results in increased expression of GRP78 protein] (PMID 37831247)
- the compound deficiency promotes the reaction [bisphenol A results in increased expression of GSDMD protein] (PMID 38626692)
- the compound inhibits the reaction [T-2 Toxin results in decreased expression of HMOX1 mRNA] (PMID 37951346)
- the compound inhibits the reaction [T-2 Toxin results in decreased expression of HMOX1 protein] (PMID 37951346)
- the compound deficiency promotes the reaction [bisphenol A results in increased expression of IL18 mRNA] (PMID 38626692)
- the compound deficiency promotes the reaction [bisphenol A results in increased expression of IL18 protein] (PMID 38626692)
- the compound deficiency promotes the reaction [bisphenol A results in increased expression of IL1B mRNA] (PMID 38626692)
- the compound deficiency promotes the reaction [bisphenol A results in increased expression of IL1B protein] (PMID 38626692)
- the compound deficiency promotes the reaction [bisphenol A results in increased expression of IL6 mRNA] (PMID 38626692)
- the compound deficiency promotes the reaction [bisphenol A results in increased expression of and results in increased phosphorylation of JAK2 protein] (PMID 38626692)
- the compound deficiency promotes the reaction [bisphenol A results in increased expression of JAK2 mRNA] (PMID 38626692)
- the compound deficiency results in increased expression of and results in increased phosphorylation of JAK2 protein (PMID 38626692)
- the compound inhibits the reaction [T-2 Toxin results in increased expression of KEAP1 protein] (PMID 37951346)
- the compound deficiency promotes the reaction [bisphenol A results in increased expression of LITAF mRNA] (PMID 38626692)
- the compound inhibits the reaction [[Cadmium Chloride results in increased abundance of Cadmium] which results in decreased expression of LITAF mRNA] (PMID 37831247)
- the compound inhibits the reaction [[Cadmium Chloride results in increased abundance of Cadmium] which results in decreased expression of LITAF protein] (PMID 37831247)
- the compound inhibits the reaction [lead acetate results in increased expression of LITAF mRNA] (PMID 28213321)
- the compound inhibits the reaction [T-2 Toxin results in increased expression of LPCAT3 mRNA] (PMID 37951346)
- [bisphenol A co-treated with the compound deficiency] results in increased lipidation of and results in increased localization of MAP1LC3A protein (PMID 37683847)
- the compound inhibits the reaction [[Cadmium Chloride results in increased abundance of Cadmium] which results in increased expression of MAPK9 mRNA] (PMID 37831247)
- the compound inhibits the reaction [[Cadmium Chloride results in increased abundance of Cadmium] which results in increased expression of MAPK9 protein] (PMID 37831247)
- [bisphenol A co-treated with the compound deficiency] results in increased expression of MFF mRNA (PMID 37683847)
- [bisphenol A co-treated with the compound deficiency] results in increased expression of MFF protein (PMID 37683847)
- MitoTEMPO inhibits the reaction [[bisphenol A co-treated with the compound deficiency] results in increased expression of MFF protein] (PMID 37683847)
- [bisphenol A co-treated with the compound deficiency] results in decreased expression of MFN1 mRNA (PMID 37683847)
- [bisphenol A co-treated with the compound deficiency] results in decreased expression of MFN1 protein (PMID 37683847)
- MitoTEMPO inhibits the reaction [[bisphenol A co-treated with the compound deficiency] results in decreased expression of MFN1 protein] (PMID 37683847)
- [bisphenol A co-treated with the compound deficiency] results in decreased expression of MFN2 mRNA (PMID 37683847)
- [bisphenol A co-treated with the compound deficiency] results in decreased expression of MFN2 protein (PMID 37683847)
- MitoTEMPO inhibits the reaction [[bisphenol A co-treated with the compound deficiency] results in decreased expression of MFN2 protein] (PMID 37683847)
- the compound inhibits the reaction [[Cadmium Chloride results in increased abundance of Cadmium] which results in increased expression of MLKL mRNA] (PMID 37831247)
- the compound inhibits the reaction [[Cadmium Chloride results in increased abundance of Cadmium] which results in increased expression of MLKL protein] (PMID 37831247)
- [the compound co-treated with lead acetate] results in increased expression of MSRB1 mRNA (PMID 28213321)
- the compound deficiency promotes the reaction [bisphenol A results in decreased expression of MYOD1 mRNA] (PMID 38626692)
- the compound deficiency promotes the reaction [bisphenol A results in decreased expression of MYOD1 protein] (PMID 38626692)
- the compound deficiency promotes the reaction [bisphenol A results in decreased expression of MYOG mRNA] (PMID 38626692)
- the compound deficiency promotes the reaction [bisphenol A results in decreased expression of MYOG protein] (PMID 38626692)
- [bisphenol A co-treated with the compound deficiency] results in decreased expression of NDUFB8 protein (PMID 37683847)
- the compound inhibits the reaction [T-2 Toxin results in decreased expression of NFE2L2 mRNA] (PMID 37951346)
- the compound inhibits the reaction [T-2 Toxin results in increased localization of NFE2L2 protein] (PMID 37951346)
- the compound inhibits the reaction [lead acetate results in increased expression of NFKB1 mRNA] (PMID 28213321)
- the compound deficiency promotes the reaction [bisphenol A results in increased expression of NLRP3 protein] (PMID 38626692)
- [Cadmium Chloride co-treated with the compound] affects the activity of NOS2 protein (PMID 25937150)
- [Cadmium Chloride co-treated with the compound] affects the expression of NOS2 mRNA (PMID 25937150)
- the compound deficiency promotes the reaction [bisphenol A results in increased expression of NOS2 mRNA] (PMID 38626692)
- the compound deficiency promotes the reaction [bisphenol A results in increased expression of NOS2 protein] (PMID 38626692)
- the compound inhibits the reaction [Cadmium Chloride results in increased activity of NOS2 protein] (PMID 24839000)
- the compound inhibits the reaction [lead acetate results in increased expression of NOS2 protein] (PMID 28213321)

Compound: Sodium Selenite (MeSH D018038)
